Haecon_GEMv05: Fatty acid activation (endoplasmic reticular)
Organism: Haemonchus contortus
55 reactions and 4 genes.

reaction | equation | compartment | EC | gene rule | PMID
MAR02942 | ATP + CoA + lauric acid → AMP + lauroyl-CoA + PPi | endoplasmic reticulum | 6.2.1.3 | V3C99_001177 or V3C99_008910 or V3C99_019229 | -
MAR02943 | ATP + CoA + tridecylic acid → AMP + PPi + tridecanoyl-CoA | endoplasmic reticulum | 6.2.1.3 | V3C99_001177 or V3C99_008910 or V3C99_019229 | -
MAR02944 | ATP + CoA + myristic acid → AMP + myristoyl-CoA + PPi | endoplasmic reticulum | 6.2.1.3 | V3C99_001177 or V3C99_008910 or V3C99_019229 | -
MAR02945 | ATP + CoA + physeteric acid → 5-tetradecenoyl-CoA + AMP + PPi | endoplasmic reticulum | 6.2.1.3 | V3C99_001177 or V3C99_008910 or V3C99_019229 | -
MAR02946 | (9E)-tetradecenoic acid + ATP + CoA → (9E)-tetradecenoyl-CoA + AMP + PPi | endoplasmic reticulum | 6.2.1.3 | V3C99_001177 or V3C99_008910 or V3C99_019229 | -
MAR02947 | (7Z)-tetradecenoic acid + ATP + CoA → (7Z)-tetradecenoyl-CoA + AMP + PPi | endoplasmic reticulum | 6.2.1.3 | V3C99_001177 or V3C99_008910 or V3C99_019229 | -
MAR02948 | ATP + CoA + pentadecylic acid → AMP + pentadecanoyl-CoA + PPi | endoplasmic reticulum | 6.2.1.3 | V3C99_001177 or V3C99_008910 or V3C99_019229 | -
Palmitate:CoA ligase (AMP-forming) | ATP + CoA + palmitate → AMP + palmitoyl-CoA + PPi | endoplasmic reticulum | 6.2.1.3 | V3C99_001177 or V3C99_008910 or V3C99_019229 | 8584017, 10548543, 17379924, 17681178
MAR02951 | 7-palmitoleic acid + ATP + CoA → 7-hexadecenoyl-CoA + AMP + PPi | endoplasmic reticulum | 6.2.1.3 | V3C99_001177 or V3C99_008910 or V3C99_019229 | -
MAR02952 | ATP + CoA + palmitolate → AMP + palmitoleoyl-CoA + PPi | endoplasmic reticulum | 6.2.1.3 | V3C99_001177 or V3C99_008910 or V3C99_019229 | 8584017, 9784915, 10479480
MAR02954 | ATP + CoA + margaric acid → AMP + heptadecanoyl-CoA + PPi | endoplasmic reticulum | 6.2.1.3 | V3C99_001177 or V3C99_008910 or V3C99_019229 | -
MAR02955 | (10Z)-heptadecenoic acid + ATP + CoA → (10Z)-heptadecenoyl-CoA + AMP + PPi | endoplasmic reticulum | 6.2.1.3 | V3C99_001177 or V3C99_008910 or V3C99_019229 | -
MAR02956 | 9-heptadecylenic acid + ATP + CoA → 9-heptadecenoyl-CoA + AMP + PPi | endoplasmic reticulum | 6.2.1.3 | V3C99_001177 or V3C99_008910 or V3C99_019229 | -
MAR02957 | ATP + CoA + stearate → AMP + PPi + stearoyl-CoA | endoplasmic reticulum | 6.2.1.3 | V3C99_001177 or V3C99_008910 or V3C99_017659 or V3C99_019229 | 8584017
MAR02959 | ATP + CoA + oleate → AMP + oleoyl-CoA + PPi | endoplasmic reticulum | 6.2.1.3 | V3C99_001177 or V3C99_008910 or V3C99_019229 | 8584017
MAR02961 | ATP + CoA + elaidate → (9E)-octadecenoyl-CoA + AMP + PPi | endoplasmic reticulum | 6.2.1.3 | V3C99_001177 or V3C99_008910 or V3C99_019229 | -
MAR02962 | (13Z)-octadecenoic acid + ATP + CoA → (13Z)-octadecenoyl-CoA + AMP + PPi | endoplasmic reticulum | 6.2.1.3 | V3C99_001177 or V3C99_008910 or V3C99_019229 | -
MAR02963 | ATP + cis-vaccenic acid + CoA → AMP + cis-vaccenoyl-CoA + PPi | endoplasmic reticulum | 6.2.1.3 | V3C99_001177 or V3C99_008910 or V3C99_019229 | -
MAR02964 | (6Z,9Z)-octadecadienoic acid + ATP + CoA → (6Z,9Z)-octadecadienoyl-CoA + AMP + PPi | endoplasmic reticulum | 6.2.1.3 | V3C99_001177 or V3C99_008910 or V3C99_019229 | -
MAR02965 | ATP + CoA + nonadecylic acid → AMP + nonadecanoyl-CoA + PPi | endoplasmic reticulum | 6.2.1.3 | V3C99_001177 or V3C99_008910 or V3C99_019229 | -
MAR02966 | ATP + CoA + eicosanoate → AMP + eicosanoyl-CoA + PPi | endoplasmic reticulum | 6.2.1.3 | V3C99_001177 or V3C99_008910 or V3C99_019229 | -
MAR02967 | ATP + cis-gondoic acid + CoA → (11Z)-eicosenoyl-CoA + AMP + PPi | endoplasmic reticulum | 6.2.1.3 | V3C99_001177 or V3C99_008910 or V3C99_019229 | -
MAR02968 | (13Z)-eicosenoic acid + ATP + CoA → (13Z)-eicosenoyl-CoA + AMP + PPi | endoplasmic reticulum | 6.2.1.3 | V3C99_001177 or V3C99_008910 or V3C99_019229 | -
MAR02969 | 9-eicosenoic acid + ATP + CoA → 9-eicosenoyl-CoA + AMP + PPi | endoplasmic reticulum | 6.2.1.3 | V3C99_001177 or V3C99_008910 or V3C99_019229 | -
MAR02970 | 8,11-eicosadienoic acid + ATP + CoA → (8Z,11Z)-eicosadienoyl-CoA + AMP + PPi | endoplasmic reticulum | 6.2.1.3 | V3C99_001177 or V3C99_008910 or V3C99_019229 | -
MAR02971 | ATP + CoA + mead acid → (5Z,8Z,11Z)-eicosatrienoyl-CoA + AMP + PPi | endoplasmic reticulum | 6.2.1.3 | V3C99_001177 or V3C99_008910 or V3C99_019229 | -
MAR02972 | ATP + CoA + heneicosanoic acid → AMP + heneicosanoyl-CoA + PPi | endoplasmic reticulum | 6.2.1.3 | V3C99_001177 or V3C99_008910 or V3C99_019229 | -
MAR02973 | ATP + behenic acid + CoA → AMP + docosanoyl-CoA + PPi | endoplasmic reticulum | 6.2.1.3 | V3C99_001177 or V3C99_008910 or V3C99_019229 | -
MAR02974 | ATP + cis-erucic acid + CoA → (13Z)-docosenoyl-CoA + AMP + PPi | endoplasmic reticulum | 6.2.1.3 | V3C99_001177 or V3C99_008910 or V3C99_019229 | -
MAR02975 | ATP + cis-cetoleic acid + CoA → (11Z)-docosenoyl-CoA + AMP + PPi | endoplasmic reticulum | 6.2.1.3 | V3C99_001177 or V3C99_008910 or V3C99_019229 | -
MAR02976 | ATP + CoA + tricosanoic acid → AMP + PPi + tricosanoyl-CoA | endoplasmic reticulum | 6.2.1.3 | V3C99_001177 or V3C99_008910 or V3C99_019229 | -
MAR02977 | ATP + CoA + lignocerate → AMP + PPi + tetracosanoyl-CoA | endoplasmic reticulum | 6.2.1.3 | V3C99_001177 or V3C99_008910 or V3C99_019229 | -
MAR02978 | ATP + CoA + nervonic acid → (15Z)-tetracosenoyl-CoA + AMP + PPi | endoplasmic reticulum | 6.2.1.3 | V3C99_001177 or V3C99_008910 or V3C99_019229 | -
MAR02979 | ATP + cerotic acid + CoA → AMP + hexacosanoyl-CoA + PPi | endoplasmic reticulum | 6.2.1.3 | V3C99_001177 or V3C99_008910 or V3C99_019229 | -
MAR02980 | ATP + CoA + ximenic acid → AMP + hexacosenoyl-CoA + PPi | endoplasmic reticulum | 6.2.1.3 | V3C99_001177 or V3C99_008910 or V3C99_019229 | -
MAR02981 | ATP + CoA + linolenate → AMP + linolenoyl-CoA + PPi | endoplasmic reticulum | 6.2.1.3 | V3C99_001177 or V3C99_008910 or V3C99_019229 | -
MAR02982 | ATP + CoA + stearidonic acid → (6Z,9Z,12Z,15Z)-octadecatetraenoyl-CoA + AMP + PPi | endoplasmic reticulum | 6.2.1.3 | V3C99_001177 or V3C99_008910 or V3C99_019229 | -
MAR02983 | ATP + CoA + omega-3-arachidonic acid → (8Z,11Z,14Z,17Z)-eicosatetraenoyl-CoA + AMP + PPi | endoplasmic reticulum | 6.2.1.3 | V3C99_001177 or V3C99_008910 or V3C99_019229 | -
MAR02984 | ATP + CoA + EPA → (5Z,8Z,11Z,14Z,17Z)-eicosapentaenoyl-CoA + AMP + PPi | endoplasmic reticulum | 6.2.1.3 | V3C99_001177 or V3C99_008910 or V3C99_019229 | 10479480, 9784915
MAR02985 | ATP + CoA + DPA → (7Z,10Z,13Z,16Z,19Z)-docosapentaenoyl-CoA + AMP + PPi | endoplasmic reticulum | 6.2.1.3 | V3C99_001177 or V3C99_008910 or V3C99_019229 | -
MAR02986 | (9Z,12Z,15Z,18Z,21Z)-TPA + ATP + CoA → (9Z,12Z,15Z,18Z,21Z)-tetracosapentaenoyl-CoA + AMP + PPi | endoplasmic reticulum | 6.2.1.3 | V3C99_001177 or V3C99_008910 or V3C99_019229 | -
MAR02987 | (6Z,9Z,12Z,15Z,18Z,21Z)-THA + ATP + CoA → (6Z,9Z,12Z,15Z,18Z,21Z)-tetracosahexaenoyl-CoA + AMP + PPi | endoplasmic reticulum | 6.2.1.3 | V3C99_001177 or V3C99_008910 or V3C99_019229 | 9784915
MAR02988 | ATP + CoA + DHA → (4Z,7Z,10Z,13Z,16Z,19Z)-docosahexaenoyl-CoA + AMP + PPi | endoplasmic reticulum | 6.2.1.3 | V3C99_001177 or V3C99_008910 or V3C99_019229 | -
MAR02989 | (11Z,14Z,17Z)-eicosatrienoic acid + ATP + CoA → (11Z,14Z,17Z)-eicosatrienoyl-CoA + AMP + PPi | endoplasmic reticulum | 6.2.1.3 | V3C99_001177 or V3C99_008910 or V3C99_019229 | -
MAR02990 | 13,16,19-docosatrienoic acid + ATP + CoA → 13,16,19-docosatrienoyl-CoA + AMP + PPi | endoplasmic reticulum | 6.2.1.3 | V3C99_001177 or V3C99_008910 or V3C99_019229 | -
MAR02991 | ATP + CoA + linoleate → AMP + linoleoyl-CoA + PPi | endoplasmic reticulum | 6.2.1.3 | V3C99_001177 or V3C99_008910 or V3C99_019229 | 8584017
MAR02992 | ATP + CoA + gamma-linolenate → AMP + gamma-linolenoyl-CoA + PPi | endoplasmic reticulum | 6.2.1.3 | V3C99_001177 or V3C99_008910 or V3C99_019229 | 8584017
MAR02994 | ATP + CoA + dihomo-gamma-linolenate → AMP + dihomo-gamma-linolenoyl-CoA + PPi | endoplasmic reticulum | 6.2.1.3 | V3C99_001177 or V3C99_008910 or V3C99_019229 | -
Arachidonate:CoA ligase (AMP-forming) | arachidonate + ATP + CoA → AMP + arachidonyl-CoA + PPi | endoplasmic reticulum | 6.2.1.3 | V3C99_001177 or V3C99_008910 or V3C99_019229 | 8584017, 12525535, 11889465
MAR02998 | adrenic acid + ATP + CoA → (7Z,10Z,13Z,16Z)-docosatetraenoyl-CoA + AMP + PPi | endoplasmic reticulum | 6.2.1.3 | V3C99_001177 or V3C99_008910 or V3C99_019229 | -
MAR02999 | (9Z,12Z,15Z,18Z)-TTA + ATP + CoA → (9Z,12Z,15Z,18Z)-tetracosatetraenoyl-CoA + AMP + PPi | endoplasmic reticulum | 6.2.1.3 | V3C99_001177 or V3C99_008910 or V3C99_019229 | -
MAR03000 | (6Z,9Z,12Z,15Z,18Z)-TPA + ATP + CoA → (6Z,9Z,12Z,15Z,18Z)-tetracosapentaenoyl-CoA + AMP + PPi | endoplasmic reticulum | 6.2.1.3 | V3C99_001177 or V3C99_008910 or V3C99_019229 | 10479480, 9784915
MAR03001 | (4Z,7Z,10Z,13Z,16Z)-DPA + ATP + CoA → (4Z,7Z,10Z,13Z,16Z)-docosapentaenoyl-CoA + AMP + PPi | endoplasmic reticulum | 6.2.1.3 | V3C99_001177 or V3C99_008910 or V3C99_019229 | -
MAR03002 | (11Z,14Z)-eicosadienoic acid + ATP + CoA → (11Z,14Z)-eicosadienoyl-CoA + AMP + PPi | endoplasmic reticulum | 6.2.1.3 | V3C99_001177 or V3C99_008910 or V3C99_019229 | -
MAR03003 | (13Z,16Z)-docosadienoic acid + ATP + CoA → (13Z,16Z)-docosadienoyl-CoA + AMP + PPi | endoplasmic reticulum | 6.2.1.3 | V3C99_001177 or V3C99_008910 or V3C99_019229 | -

Genes: V3C99_001177, V3C99_008910, V3C99_019229, V3C99_017659